MNXR123788: hydroxyproline dehydrogenase

Reaction: (3R,5S)-1-pyrroline-3-hydroxy-5-carboxylate (MNXM1372469) + an electron-transfer quinol (MNXM162252) + H(+) (MNXM1) = an electron-transfer quinone (MNXM2824) + trans-4-hydroxy-L-proline (MNXM736064)
Mass and charge balanced.
Compounds:
- (3R,5S)-1-pyrroline-3-hydroxy-5-carboxylate (MNXM1372469; chebi:62612), C5H6NO3, charge -1, SMILES O=C([O-])[C@@H]1C[C@@H](O)C=N1
- an electron-transfer quinol (MNXM162252; metacycM:ETR-Quinols), C6H2O2*4, charge 0, SMILES [*]C1=C([*])C(O)=C([*])C([*])=C1O
- H(+) (MNXM1; mnx:PROTON), H, charge 1, SMILES [H+]
- an electron-transfer quinone (MNXM2824; metacycM:ETR-Quinones), C6O2*4, charge 0, SMILES [*]C1=C([*])C(=O)C([*])=C([*])C1=O
- trans-4-hydroxy-L-proline (MNXM736064; chebi:58375), C5H9NO3, charge 0, SMILES O=C([O-])[C@@H]1C[C@@H](O)C[NH2+]1
EC numbers: 1.5.5.3 (hydroxyproline dehydrogenase)

The same reaction in each source database:
- MetaCyc RXN66-545: trans-4-hydroxy-L-proline + an electron-transfer quinone => (3R,5S)-3-hydroxy-1-pyrroline-5-carboxylate + H+ + an electron-transfer quinol
- ModelSEED rxn46807: trans-4-Hydroxy-L-proline + ETR-Quinones = H+ + 3-Hydroxy-L-1-pyrroline-5-carboxylate + ETR-Quinols
